Thrsp (MGI:MGI:109126)
Organism: Mus musculus
Type: Gene Ontology causal activity model

Annotated activities:
- Thrsp acts causally upstream of or within response to bacterium [expression pattern: PMID 23012479]